TAS2R5 (taste receptor, type 2, member 5)
Signalling relations curated in SPIKE. Organism: Homo sapiens.

Member of: TASTE2 (family)